Candidate Homo sapiens genes, from OCR of the figure and alias matching: FLVCR1

Caption: Principal component analysis factor maps. Factor maps of the top 20 contributing pathways for components 1 and 2 in each age group, 21-, 22-49 and 50 + (a, b, c). The quality of the contribution of each pathway is shown by its colour
Paper: The poly-omics of ageing through individual-based metabolic modelling. Elisabeth Yaneske, et al. BMC Bioinformatics. 2018;19(Suppl 14):415. PMC6245500, F3
Pathway figure: Principal component analysis factor maps
